Pathway: L-lysine biosynthesis via DAP pathway
Organism: Streptococcus suis (strain 98HAH33)

Class: Amino-acid biosynthesis

Sub-pathway: (S)-tetrahydrodipicolinate from L-aspartate
Step 3 of 4: 4-hydroxy-tetrahydrodipicolinate synthase, gene dapA (SSU98_0718), UniProt A4W0I7, EC 4.3.3.7
  L-aspartate 4-semialdehyde + pyruvate = (2S,4S)-4-hydroxy-2,3,4,5-tetrahydrodipicolinate + H2O + H(+) [RHEA:34171]
  Location: Cytoplasm
  Evidence for the pathway: by sequence model
Step 4 of 4: 4-hydroxy-tetrahydrodipicolinate reductase, gene dapB (SSU98_0828), UniProt A4W0U7, EC 1.17.1.8
  (S)-2,3,4,5-tetrahydrodipicolinate + NAD(+) + H2O = (2S,4S)-4-hydroxy-2,3,4,5-tetrahydrodipicolinate + NADH + H(+) [RHEA:35323]
  (S)-2,3,4,5-tetrahydrodipicolinate + NADP(+) + H2O = (2S,4S)-4-hydroxy-2,3,4,5-tetrahydrodipicolinate + NADPH + H(+) [RHEA:35331]
  Location: Cytoplasm
  Evidence for the pathway: by sequence model

Sub-pathway: LL-2,6-diaminopimelate from (S)-tetrahydrodipicolinate (acetylase route)
Step 1 of 3: 2,3,4,5-tetrahydropyridine-2,6-dicarboxylate N-acetyltransferase, gene dapH (SSU98_2047), UniProt A4W4B5, EC 2.3.1.89
  (S)-2,3,4,5-tetrahydrodipicolinate + acetyl-CoA + H2O = L-2-acetamido-6-oxoheptanedioate + CoA [RHEA:13085]
  Function: Catalyzes the transfer of an acetyl group from acetyl-CoA to tetrahydrodipicolinate.
  Evidence for the pathway: by sequence model
Step 3 of 3: N-acetyldiaminopimelate deacetylase, gene SSU98_2045, UniProt A4W4B4, EC 3.5.1.47
  N-acetyl-(2S,6S)-2,6-diaminopimelate + H2O = (2S,6S)-2,6-diaminopimelate + acetate [RHEA:20405]
  Evidence for the pathway: by sequence model
